EC 4.3.1.17: L-serine ammonia-lyase (BRENDA) (part 4 of 4)
Reaction: 2-aminoprop-2-enoate = 2-iminopropanoate

Stability:
- extreme instability does not permit purification to homogeneity; Anaerotignum propionicum [Hofmeister 1993]
- it is absolutely critical that dilutions of the purified enzyme be made in buffer containing 50% glycerol, otherwise the enzyme rapidly loses activity; Escherichia coli [Cicchillo 2004]
- L-Cys and D-Ser stabilize enzyme activity; Acetoanaerobium sticklandii [Zinecker 1998]
- suszeptible to proteases e.g. trypsin; Rattus norvegicus [Ogawa 1999]
- unstable in all attempts at purification; Escherichia coli [Newman 1980]

Storage:
- -10°C, 40% glycerol, loss of activity within 1 week; Escherichia coli [Newman 1980]
- -20°C, 40% loss of activity after 24 h, 0.76 mg/ml protein concentration, partially purified enzyme; Corynebacterium glyciniphilum [Kubota 1989]
- -20°C, pH 7.0-8.0, stable over many months, enzyme in crude extract; Arthrobacter globiformis [Gannon 1977a]
- -70°C, 0.6 mg/ml protein, 30% loss of activity after 1 month, purified enzyme; Arthrobacter globiformis [Gannon 1977a]
- -80°C, at least 1 month, no loss of activity; Rattus norvegicus [Ogawa 1999]
- -80°C, stable for more than 2 weeks; Homo sapiens [Kashii 2005]
- 0°C, 45% loss of activity after 30 min; Escherichia coli [Newman 1980]
- 0°C, stable for at least 2 weeks; Homo sapiens [Kashii 2005]
- 4°C, 90% loss of activity after 24 h, 0.76 mg/ml protein concentration, partially purified enzyme; Corynebacterium glyciniphilum [Kubota 1989]
- unstable within the cell in the presence of its inducers, Gly and Leu, but not in their absence; Escherichia coli [Isenberg 1974]

Oxidation stability:
- complete loss of activity in crude extracts after exposure to air for 1 h; Paracoccus seriniphilus [Laroche 2003]
- inactivated upon exposure to air, reactivated by Fe2+ under aerobic conditions; Peptoniphilus asaccharolyticus, Acetoanaerobium sticklandii [Grabowski 1993, Zinecker 1998]
- purified SdaA is inactivated with a half-life of approx. 1.5 h upon exposure to air, inactivated SdaA can be reactivated to approx. 60% of its activity under strict anaerobic conditiones with Fe2+ and dithiothreitol; Campylobacter jejuni [Velayudhan 2004]
- rapid loss of activity upon exposure to air, reactivation by Fe2+; Anaerotignum propionicum, Peptoniphilus asaccharolyticus [Hofmeister 1993, Grabowski 1991]

Crystal structure:
- crystal structure obtained by molecular replacement shows a homodimer and a fold typical for beta-family pyridoxal 5'-phosphate-dependent enzymes. Each monomer serves as an active unit; Homo sapiens [Sun 2005]
- crystal structures of apo-SDH and holo-SDH, crystallized with O-methylserine, at 2.8 A and 2.6 A resolution, respectively; Rattus norvegicus [Yamada 2003]
- hanging-drop vapor-diffusion method, crystal structures of the native and 1-aminocyclopropane-1-carboxylate-complexed enzyme. The crystals of native and Se-Met belong to the space group P3(2)21 with unit cell parameters of a=b= 122.3 A, c = 115.0 A, and gamma = 120°, and there are three molecules in an asymmetric unit. The crystals of the ACC complex belong to space group P1 with unit cell parameters of a = 105.8 A, b = 147.2 A, c = 149.0 A, a = 73.18, b = 90.18, and gamma = 68.48, and 24 molecules are included in an asymmetric cell; Pyrococcus horikoshii [Fujino 2004]
- hanging-drop vapour diffusion, 0.002 ml protein solution containing 20-30 mg/ml SDH in 20 mM Tris-HCl, pH 7.6 and 150 mM NaCl is mixed with 0.002 ml reservoir solution containing 800 mM ammonium sulfate in 100 mM Tris-HCl, pH 7.0-8.0, crystals diffract to 2.5 A; Homo sapiens [Sun 2003]
- purified recombinant cSDH, hanging drop vapour diffusion method, 10 mg/ml protien in 50 mM Na-citrate, pH 5.6, 10 mM DL-O-methylserine, 200 mM potassium acetate, 5 mM dithiothreitol, 15% w/v PEG-8000 at 21°C, 1 week, X-ray diffraction structure determination and analysis at 2.8 A resolution; Homo sapiens [Yamada 2008]
- structure of A65S hSDH mutant is determined at 1.3 A resolution; Homo sapiens [Wang 2012]
- to 1.76 A resolution. The active site is located between the small domain and large domain, and a pyridoxal 5'-phosphate is attached to Lys52 by a Schiff-base linkage; Rhizomucor miehei [Qin 2015]

Cloning:
- cancer cell isozyme cSDH, expression in Escherichia coli strain BL21; Homo sapiens [Yamada 2008]
- expressed in Escherichia coli as a His-tagged fusion protein; Homo sapiens, Bacillus subtilis, Legionella pneumophila, Mycolicibacterium smegmatis [Wang 2012, Chen 2012, Grant 2012, Rybniker 2011]
- expression in Escherichia coli; Rattus norvegicus, Homo sapiens, Campylobacter jejuni [Ogawa 1999, Sun 2003, Velayudhan 2004]
- expression in Escherichia coli BL21 DE3; Legionella pneumophila [Xu 2016]
- expression in Pichia pastoris; Rhizomucor miehei [Qin 2015]
- gene tcdB, phylogenetic analysis of threonine ammonia-lyases; Geobacter sulfurreducens [Risso 2008]
- His-tagged version expressed in Escherichia coli BL21(DE3); Entamoeba histolytica [Husain 2010]
- the cSDH sequence is cloned into the pCW and pET28a vector for expression of the protein in Escherichia coli BL21DE3 cells; Homo sapiens [Ogawa 2006]

Purification:
- anaerobic purification of His-tagged enzyme, purified protein is brown in colour; Escherichia coli [Burman 2004]
- both isoforms A and B; Mus musculus [Neidle 2002]
- cSDH is purified using a Sephacryl S-200 and a Ni2+-NAT column; Homo sapiens [Ogawa 2006]
- expression in Escherichia coli with N-terminal His-tag, purification protocol from inclusion bodies; Homo sapiens [Nagayoshi 2005]
- immobilized metal ion affinity chromatography (Ni2+); Entamoeba histolytica [Husain 2010]
- partial; Acetoanaerobium sticklandii, Anaerotignum propionicum [Zinecker 1998, Hofmeister 1993]
- partially purified; Ovis aries [Ogawa 2002]
- proteins of crude extracts are fractionated using a DEAE-Sephadex A-25 column; Aspergillus niger, Aspergillus terreus, Aspergillus terricola, Penicillium palitans [Elzainy 2006a, Elzainy 2006b]
- recombinant cancer cell isozyme cSDH to homogeneity by ammonium sulfate fractionation, dialysis, anion exchange and nickel affinity chromatography; Homo sapiens [Yamada 2008]
- recombinant enzyme expressed in insect cells; Mus musculus [Strisovsky 2003]
- recombinant His-tagged SdaA; Campylobacter jejuni [Velayudhan 2004]
- recombinant protein expressed in Escherichia coli; Rattus norvegicus, Homo sapiens [Kashii 2005]
- recombinant protein, purification under anaerobic conditions; Escherichia coli [Cicchillo 2004]
- recombinant SDH; Rattus norvegicus, Homo sapiens [Ogawa 1999, Sun 2003]
- strain AJ-3170; Corynebacterium glyciniphilum [Kubota 1989]
- use of gene fusion of the structural gene sdaA to purify L-serine deaminase 1; Escherichia coli [Su 1993]
- using cobalt-based affinity columns; Bacillus subtilis, Legionella pneumophila [Chen 2012]
- using cobalt-based Talon immobilized metal affinity columns; Legionella pneumophila [Grant 2012]
- using Ni-NTA chromatography; Homo sapiens, Mycolicibacterium smegmatis [Wang 2012, Rybniker 2011]

Application:
- analysis (development of a simple, direct, and continuous assay based on the absorbance of pyruvate, the product of the dehydratase reaction); Legionella pneumophila [Xu 2011]
- analysis (online-determination of L-serine concentation in bioreactor); Paracoccus seriniphilus [Laroche 2003]
- medicine (loss of serine deaminase activity results in a hypercolonization phenotype, hypercolonization plays a role in urinary tract infections); Escherichia coli [Anfora 2007]

Names used:
- L-serine dehydratase and cystathionine beta-synthase are the same enzyme; Homo sapiens [Porter 1974]
- bsLSD type 1; Bacillus subtilis [Chen 2012]
- cSDH (cancerous SDH); Homo sapiens [Ogawa 2006]
- GSU0486; Geobacter sulfurreducens [Risso 2008]
- HSDH; Homo sapiens [Wang 2012]
- HSDH (hepatic SDH); Homo sapiens [Ogawa 2006]
- L-SD; Escherichia coli K-12 [Zhang 2008]
- L-serine ammonia-lyase; Rattus norvegicus, Homo sapiens [Lopez-Flores 2006, Ogawa 2006, Zhong 2007]
- L-Serine deaminase; Aspergillus niger, Aspergillus terreus, Aspergillus terricola, Penicillium palitans [Elzainy 2006a, Elzainy 2006b]
- L-serine deaminase 2; Escherichia coli [Zhang 2010]
- L-serine dehydratase; Homo sapiens, Aspergillus niger, Aspergillus terreus, Aspergillus terricola, Penicillium palitans, Rattus norvegicus, Entamoeba histolytica, Bacillus subtilis, Legionella pneumophila [Sun 2003, Elzainy 2006a, Elzainy 2006b, Zhao 2008, Husain 2010, Chen 2012, Xu 2016]
- L-serine dehydratase 1; Escherichia coli [Zhang 2010]
- L-serine dehydratase 2; Escherichia coli [Zhang 2010]
- L-threonine deaminase; Aspergillus niger, Aspergillus terreus, Aspergillus terricola, Penicillium palitans [Elzainy 2006a, Elzainy 2006b]
- L-threonine dehydratase; Aspergillus niger, Aspergillus terreus, Aspergillus terricola, Penicillium palitans, Entamoeba histolytica [Elzainy 2006a, Elzainy 2006b, Husain 2010]
- lpLSD; Legionella pneumophila [Grant 2012]
- lpLSD type 2; Legionella pneumophila [Chen 2012]
- MSMEG_3532; Mycolicibacterium smegmatis [Rybniker 2011]
- PH0054; Pyrococcus horikoshii [Fujino 2004]
- SdaA; Escherichia coli [Zhang 2010]
- SdaB; Escherichia coli [Zhang 2010]
- SDH; Rattus norvegicus, Homo sapiens [Ogawa 1999, Sun 2003, Yamada 2003, Imai 2003, Xue 1999, Ogawa 2006, Zhong 2007, Yamada 2008, Zhao 2008]
- SDH-like-1; Homo sapiens [Yamada 2008]
- SDH1; Escherichia coli [Zhang 2010]
- SDH2; Escherichia coli [Zhang 2010]
- SdhA; Mycolicibacterium smegmatis [Rybniker 2011]
- SerDH; Rattus norvegicus [Lopez-Flores 2006]
- Serine deaminase; Escherichia coli [Anfora 2007]
- Serine dehydratase; Rattus norvegicus, Homo sapiens [Ogawa 1999, Imai 2003, Lopez-Flores 2006, Ogawa 2006, Zhong 2007, Wang 2012]
- serine dehydratase like-1; Homo sapiens [Yamada 2008]
- tdcB; Geobacter sulfurreducens [Risso 2008]
- TdcG; Escherichia coli [Burman 2004, Zhang 2010]

Organism:
- bifunctional enzyme, racemization of serine and elimination of L-serine and L-serine-O-sulfate to form pyruvate; Homo sapiens [Nagayoshi 2005]

References:
[Porter 1974] Porter, P.N.; Grishaver, M.S.; Jones, O.W. Characterization of human cystathionine beta-synthase. Evidence for the identity of human L-serine dehydratase and cystathionine beta-synthase (1974), Biochim. Biophys. Acta, 364, 128-139.
[Newman 1980] Newman, E.B.; Kapoor, V. In vitro studies on L-serine deaminase activity of Escherichia coli K12 (1980), Can. J. Biochem., 58, 1292-1297.
[Gannon 1977a] Gannon, F.; Bridgeland, E.S.; Jones, K.M. L-Serine dehydratase from Arthrobacter globiformis (1977), Biochem. J., 161, 345-355.
[Isenberg 1974] Isenberg, S.; Newman, E.B. Studies on L-serine deaminase in Escherichia coli K-12 (1974), J. Bacteriol., 118, 53-58.
[Kubota 1989] Kubota, K.; Yokozeki, K.; Ozaki, H. Effect of L-serine dehydratase activity onL-serine production by Corynebacterium glycinophilum and an examination of the properties of the enzyme (1989), J. Ferment. Bioeng., 67, 391-394.
[Grabowski 1993] Grabowski, R.; Hofmeister, A.E.M.; Buckel, W. Bacterial L-serine dehydratases: a new family of enzymes containing iron-sulfur clusters (1993), Trends Biochem. Sci., 18, 297-300.
[Zinecker 1998] Zinecker, H.; Andreesen, J.R.; Pich, A. Partial purification of an iron-dependent L-serine dehydratase from Clostridium sticklandii (1998), J. Basic Microbiol., 38, 147-155.
[Hofmeister 1993] Hofmeister, A.E.M.; Grabowski, R.; Linder, D.; Buckel, W. L-Serine and L-threonine dehydratase from Clostridium propionicum. Two enzymes with different prosthetic groups (1993), Eur. J. Biochem., 215, 341-349.
[Grabowski 1991] Grabowski, R.; Buckel, W. Purification and properties of an iron-sulfur containing and pyridoxal-phosphate-independent L-serine dehydratase from Peptostreptococcus asaccharolyticus (1991), Eur. J. Biochem., 199, 89-94.
[Su 1993] Su, H.; Moniakis, J.; Newman, E.B. Use of gene fusion of the structural gene sdaA to purify L-serine deaminase 1 from Escherichia coli K-12 (1993), Eur. J. Biochem., 211, 521-527.
[Ogawa 1999] Ogawa, H.; Takasugawa, F.; Wakaki, K.; Kishi, H.; Eskandarian, M.R.; Kobayashi, M.; Date, T.; Huh, N.H.; Pitot, H.C. Rat liver serine dehydratase. Bacterial expression and two folding domains as revealed by limited proteolysis (1999), J. Biol. Chem., 274, 12855-12860.
[Sun 2003] Sun, L.; Li, X.; Dong, Y.; Yang, M.; Liu, Y.; Han, X.; Zhang, X.; Pang, H.; Rao, Z. Crystallization and preliminary crystallographic analysis of human serine dehydratase (2003), Acta Crystallogr. Sect. D, 59, 2297-2299.
[Yamada 2003] Yamada, T.; Komoto, J.; Takata, Y.; Ogawa, H.; Pitot, H.C.; Takusagawa, F. Crystal structure of serine dehydratase from rat liver (2003), Biochemistry, 42, 12854-12865.
[Imai 2003] Imai, S.; Kanamoto, R.; Yagi, I.; Kotaru, M.; Saeki, T.; Iwami, K. Response of the induction of rat liver serine dehydratase to changes in the dietary protein requirement (2003), Biosci. Biotechnol. Biochem., 67, 383-387.
[Laroche 2003] Laroche, M.; Pukall, R.; Ulber, R. Recovery and characterization of a L-serine dehydratase from the marine bacterium Paracoccus seriniphilus for the construction of bioanalytical systems (2003), Chem. -Ing. -Tech., 75, 146-149.
[Velayudhan 2004] Velayudhan, J.; Jones, M.A.; Barrow, P.A.; Kelly, D.J. L-serine catabolism via an oxygen-labile L-serine dehydratase is essential for colonization of the avian gut by Campylobacter jejuni (2004), Infect. Immun., 72, 260-268.
[Ogawa 2002] Ogawa, H.; Gomi, T.; Takusagawa, F.; Masuda, T.; Goto, T.; Kan, T.; Huh, N.H. Evidence for a dimeric structure of rat liver serine dehydratase (2002), Int. J. Biochem. Cell Biol., 34, 533-543.
[Xue 1999] Xue, H.H.; Fujie, M.; Sakaguchi, T.; Oda, T.; Ogawa, H.; Kneer, N.M.; Lardy, H.A.; Ichiyama, A. Flux of the L-serine metabolism in rat liver. The predominant contribution of serine dehydratase (1999), J. Biol. Chem., 274, 16020-16027.
[Strisovsky 2003] Strisovsky, K.; Jiraskova, J.; Barinka, C.; Majer, P.; Rojas, C.; Slusher, B.S.; Konvalinka, J. Mouse brain serine racemase catalyzes specific elimination of L-serine to pyruvate (2003), FEBS Lett., 535, 44-48.
[Neidle 2002] Neidle, A.; Dunlop, D.S. Allosteric regulation of mouse brain serine racemase (2002), Neurochem. Res., 27, 1719-1724.
[Nagayoshi 2005] Nagayoshi, C.; Ishibashi, M.; Kita, Y.; Matsuoka, M.; Nishimoto, I.; Tokunaga, M. Expression, refolding and characterization of human brain serine racemase in Escherichia coli with N-terminal His-tag (2005), Protein Pept. Lett., 12, 487-490.
[Burman 2004] Burman, J.D.; Harris, R.L.; Hauton, K.A.; Lawson, D.M.; Sawers, R.G. The iron-sulfur cluster in the L-serine dehydratase TdcG from Escherichia coli is required for enzyme activity (2004), FEBS Lett., 576, 442-444.
[Kashii 2005] Kashii, T.; Gomi, T.; Oya, T.; Ishii, Y.; Oda, H.; Maruyama, M.; Kobayashi, M.; Masuda, T.; Yamazaki, M.; Nagata, T.; Tsukada, K.; Nakajima, A.; Tatsu, K.; Mori, H.; Takusagawa, F.; Ogawa, H.; Pitot, H.C. Some biochemical and histochemical properties of human liver serine dehydratase (2005), Int. J. Biochem. Cell Biol., 37, 574-589.
[Cicchillo 2004] Cicchillo, R.M.; Baker, M.A.; Schnitzer, E.J.; Newman, E.B.; Krebs, C.; Booker, S.J. Escherichia coli L-serine deaminase requires a [4Fe-4S] cluster in catalysis (2004), J. Biol. Chem., 279, 32418-32425.
[Sun 2005] Sun, L.; Bartlam, M.; Liu, Y.; Pang, H.; Rao, Z. Crystal structure of the pyridoxal-5'-phosphate-dependent serine dehydratase from human liver (2005), Protein Sci., 14, 791-798.
[Lopez-Flores 2006] Lopez-Flores, I.; Peragon, J.; Valderrama, R.; Esteban, F.J.; Luque, F.; Peinado, M.A.; Aranda, F.; Lupianez, J.A.; Barroso, J.B. Downregulation in the expression of the serine dehydratase in the rat liver during chronic metabolic acidosis (2006), Am. J. Physiol., 291, R1295-R1302.
[Ogawa 2006] Ogawa, H.; Gomi, T.; Nishizawa, M.; Hayakawa, Y.; Endo, S.; Hayashi, K.; Ochiai, H.; Takusagawa, F.; Pitot, H.C.; Mori, H.; Sakurai, H.; Koizumi, K.; Saiki, I.; Oda, H.; Fujishita, T.; Miwa, T.; Maruyama, M.; Kobayashi, M. Enzymatic and biochemical properties of a novel human serine dehydratase isoform (2006), Biochim. Biophys. Acta, 1764, 961-971.
[Zhong 2007] Zhong, B.; Sakai, S.; Saeki, T.; Kanamoto, R. Excess leucine intake induces serine dehydratase in rat liver (2007), Biosci. Biotechnol. Biochem., 71, 2614-2617.
[Anfora 2007] Anfora, A.T.; Haugen, B.J.; Roesch, P.; Redford, P.; Welch, R.A. Roles of serine accumulation and catabolism in the colonization of the murine urinary tract by Escherichia coli CFT073 (2007), Infect. Immun., 75, 5298-5304.
[Elzainy 2006a] Elzainy, T.A.; Hassan, M.M.; Ali, T.H. Occurrence of L-serine (L-threonine) deaminating enzyme in filamentous fungi (2006), J. Biol. Sci., 6, 564-571.
[Elzainy 2006b] Elzainy, T.A.; Hassan, M.M.; Ali, T.H. Occurrence of L-serine (L-threonine) deaminating enzyme in filamentous fungi (2006), J. Biol. Sci. (Faisalabad), 6, 564-571.
[Yamada 2008] Yamada, T.; Komoto, J.; Kasuya, T.; Takata, Y.; Ogawa, H.; Mori, H.; Takusagawa, F. A catalytic mechanism that explains a low catalytic activity of serine dehydratase like-1 from human cancer cells: crystal structure and site-directed mutagenesis studies (2008), Biochim. Biophys. Acta, 1780, 809-818.
[Risso 2008] Risso, C.; Van Dien, S.J.; Orloff, A.; Lovley, D.R.; Coppi, M.V. Elucidation of an alternate isoleucine biosynthesis pathway in Geobacter sulfurreducens (2008), J. Bacteriol., 190, 2266-2274.
[Zhao 2008] Zhao, Z.; Liu, H. A quantum mechanical/molecular mechanical study on the catalysis of the pyridoxal 5'-phosphate-dependent enzyme L-serine dehydratase (2008), J. Phys. Chem. B, 112, 13091-13100.
[Zhang 2008] Zhang, X.; Newman, E. Deficiency in L-serine deaminase results in abnormal growth and cell division of Escherichia coli K-12 (2008), Mol. Microbiol., 69, 870-881.
[Husain 2010] Husain, A.; Jeelani, G.; Sato, D.; Ali, V.; Nozaki, T. Characterization of two isotypes of L-threonine dehydratase from Entamoeba histolytica (2010), Mol. Biochem. Parasitol., 170, 100-104.
[Xu 2011] Xu, X.L.; Chen, S.; Grant, G.A. Kinetic, mutagenic, and structural homology analysis of L-serine dehydratase from Legionella pneumophila (2011), Arch. Biochem. Biophys., 515, 28-36.
[Zhang 2010] Zhang, X.; El-Hajj, Z.W.; Newman, E. Deficiency in L-serine deaminase interferes with one-carbon metabolism and cell wall synthesis in Escherichia coli K-12 (2010), J. Bacteriol., 192, 5515-5525.
[Wang 2012] Wang, C.Y.; Ku, S.C.; Lee, C.C.; Wang, A.H. Modulating the function of human serine racemase and human serine dehydratase by protein engineering (2012), Protein Eng. Des. Sel., 25, 741-749.
[Chen 2012] Chen, S.; Xu, X.L.; Grant, G.A. Allosteric activation and contrasting properties of L-serine dehydratase types 1 and 2 (2012), Biochemistry, 51, 5320-5328.
[Grant 2012] Grant, G.A. Kinetic evidence of a noncatalytic substrate binding site that regulates activity in Legionella pneumophila L-serine dehydratase (2012), Biochemistry, 51, 6961-6967.
[Rybniker 2011] Rybniker, J.; Krumbach, K.; van Gumpel, E.; Plum, G.; Eggeling, L.; Hartmann, P. The cytotoxic early protein 77 of mycobacteriophage L5 interacts with MSMEG_3532, an L-serine dehydratase of Mycobacterium smegmatis (2011), J. Basic Microbiol., 51, 515-522.
[Qin 2015] Qin, Z.; Yan, Q.; Ma, Q.; Jiang, Z. Crystal structure and characterization of a novel L-serine ammonia-lyase from Rhizomucor miehei (2015), Biochem. Biophys. Res. Commun., 466, 431-437 .
[Fujino 2004] Fujino, A.; Ose, T.; Yao, M.; Tokiwano, T.; Honma, M.; Watanabe, N.; Tanaka, I. Structural and enzymatic properties of 1-aminocyclopropane-1-carboxylate deaminase homologue from Pyrococcus horikoshii (2004), J. Mol. Biol., 341, 999-1013 .
[Xu 2016] Xu, X.L.; Grant, G.A. Mutagenic and chemical analyses provide new insight into enzyme activation and mechanism of the type 2 iron-sulfur L-serine dehydratase from Legionella pneumophila (2016), Arch. Biochem. Biophys., 596, 108-117 .